Ortholog: krueppel-like factor 6/7
KEGG ortholog K09207
Symbol: KLF6_7

Diseases
* Gastric cancer (H00018)
* Prostate cancer (H00024)

Functional classification
* KEGG Orthology (KO) > Brite Hierarchies > Protein families: genetic information processing > Transcription factors
* Transcription factors > Eukaryotic type > Zinc finger > Cys2His2 SP/KLF family and related proteins

Genes in model organisms
* Homo sapiens (human): KLF6, KLF7
* Mus musculus (house mouse): Klf6, Klf7
* Drosophila melanogaster (fruit fly): luna
* Caenorhabditis elegans (nematode): klf-1
* Rattus norvegicus (rat): Klf7, Klf6
* Danio rerio (zebrafish): klf6a, klf7b, klf7a, klf6b

References
* Suske G et al. Mammalian SP/KLF transcription factors: bring in the family. Genomics 85:551-6 (2005) doi:10.1016/j.ygeno.2005.01.005
* De Graeve F et al. Identification of the Drosophila progenitor of mammalian Kruppel-like factors 6 and 7 and a determinant of fly development. Gene 314:55-62 (2003) doi:10.1016/S0378-1119(03)00720-0
